A drug group

The drug group described above: Oxycodegol
KEGG drug group DG03013

[Members]
* D11424  Oxycodegol (USAN/INN)
* D11425  Oxycodegol phosphate (USAN)
